Pathway figure: The role of REDD1 in the regulating muscle protein balance in response to acute alcohol
Paper: Acute Alcohol-Induced Decrease in Muscle Protein Synthesis in Female Mice Is REDD-1 and mTOR-Independent. Jennifer L. Steiner, et al. Alcohol Alcohol. 2016 May;51(3):242-250. PMC4900151, F1
Possible Homo sapiens genes, matched automatically to the figure's text: TSC2, RHEB, TSC1, ULK1, RPS6

Caption: Model for the role of REDD1 in the regulating muscle protein balance in response to acute alcohol. In the present study, we tested the hypothesis that alcohol, similar to other metabolic stressors, inhibits mTOR kinase activity, mRNA translation and protein synthesis via increases in REDD1. Such increases either directly or indirectly also may modulate protein degradation by regulating autophagy (via ULK1) and/or the ubiquitin-proteasome pathway (via atrogenes). Abbreviations used include: REDD1, regulated in development and DNA damage responses 1; TSC, tuberous sclerosis complex; Rheb, Ras homolog enriched in brain; S6K1, ribosomal protein S6 kinase-1; rpS6, ribosomal protein S6; 4E-BP1, eukaryotic protein initiation factor 4E binding protein-1; ULK-1, Unc-51 like autophagy activating kinase-1; AKT/PKB, protein kinase B.
